TNIP1: innate immunity interactions
Curated in InnateDB. Organism: Homo sapiens.

- BYSL interacts with TNIP1 (physical association). two hybrid, PMID 25416956
- CCNG1 interacts with TNIP1 (physical association). pull down, epithelial cell, embryonic kidney cell line, PMID 21988832; two hybrid, PMID 21516116; affinity chromatography technology, PMID 21988832
- Complex of 3 interactors (physical association; TNIP1 dna). electrophoretic mobility shift assay, epithelial cell, cervical cancer cell line, PMID 15722553
- EGR1 interacts with TNIP1 (physical association; TNIP1 dna). chromatin immunoprecipitation assay, lymphocyte, chronic myeloid leukemia cell line, PMID 20690147
- GIT2 interacts with TNIP1 (physical association). coimmunoprecipitation, epithelial cell, embryonic kidney cell line, PMID 21988832; affinity chromatography technology, PMID 21988832
- MAGEB18 interacts with TNIP1 (physical association). pull down, T cell, embryonic kidney cell line, PMID 16189514; affinity chromatography technology, PMID 16189514
- MAPK1 interacts with TNIP1 (physical association). two hybrid, PMID 12220502; anti bait coimmunoprecipitation, PMID 12220502; pull down, osteosarcoma cell line, PMID 12220502; affinity chromatography technology, PMID 12220502
- MIR517A interacts with TNIP1 (transcriptional regulation; MIR517A rna, TNIP1 rna). enzymatic study, epithelial cell, embryonic kidney cell line, PMID 23448136
- NOP10 interacts with TNIP1 (physical association). coimmunoprecipitation, epithelial cell, cervical cancer cell line, PMID 16601202
- TNIP1 interacts with DKC1 (physical association). coimmunoprecipitation, epithelial cell, cervical cancer cell line, PMID 16601202
- TNIP1 interacts with POLR2F (transcriptional regulation; TNIP1 dna). chromatin immunoprecipitation assay, lymphocyte, Burkitt lymphoma cell line, PMID 23994473
- TNIP1 physically interacts with Ikbkg (physical interaction). two hybrid, PMID 16684768; anti tag coimmunoprecipitation, embryonic kidney cell line, PMID 16684768; pull down, PMID 16684768
- TNIP1 physically interacts with RELA (physical interaction; TNIP1 dna). chromatin immunoprecipitation assays, epithelial cell, cervical cancer cell line, PMID 15722553; electrophoretic mobility supershift assay, PMID 15722553
- TNIP1 physically interacts with TNFAIP3 (physical interaction). two hybrid, PMID 18029035; anti tag coimmunoprecipitation, embryonic kidney cell line, PMID 16684768; two hybrid, PMID 10385526; two hybrid, PMID 21988832; two hybrid, PMID 25165885
- TNIP1 physically interacts with UBC (physical interaction). protein array, PMID 19285159; pull down, PMID 19285159; pull down, PMID 23032186